Curated chemical-gene interactions, Comparative Toxicogenomics Database
Organism: organism not stated

Interactions in context:
- the compound inhibits the reaction [IL1B protein results in increased expression of SAA1 mRNA] (PMID 20000589)
- the compound promotes the reaction [IL1B protein results in increased expression of IL6 mRNA] (PMID 20000589)

Compound: Indican (MeSH D007200)
